Pathway figure: Engineering the mitochondrial isobutanol biosynthetic pathway in a xylose-utilizing strain of S
Paper: Xylose utilization stimulates mitochondrial production of isobutanol and 2-methyl-1-butanol in Saccharomyces cerevisiae. Yanfei Zhang, et al. Biotechnol Biofuels. 2019;12:223. PMC6753614, Fig. 1
Candidate Homo sapiens genes, from OCR of the figure and alias matching: ADH6, PRRC2A, DDX39B, ADH1A, SRR, XDH, XK, ADH5, ADH1B, ADH1C, ADH4, ADHFE1, ADH7

Caption: Engineering the mitochondrial isobutanol biosynthetic pathway in a xylose-utilizing strain of S. cerevisiae. Two different heterologous xylose utilization pathways have been used in yeast to convert xylose to xylulose: the isomerase pathway (used in this study), which uses xylose isomerase (XI); and the oxidoreductase pathway, consisting of xylose reductase (XR) and xylitol dehydrogenase (XHD). In both pathways, xylulose is subsequently phosphorylated to xylulose-5-phosphate (X5P) by xylulokinase (XK), and then channeled to glycolysis through the non-oxidative pentose phosphate pathway (PPP). a Mitochondrial isobutanol biosynthesis involves an upstream pathway that consists of the ILV genes including acetolactate synthase (ILV2), ketol-acid reductoisomerase (ILV5), and dihydroxyacid dehydratase (ILV3), as well as a downstream pathway that consists of mitochondrially targeted α-ketoacid decarboxylases (KDC) and alcohol dehydrogenases (ADH). b There is a considerable overlap between the upstream pathways for isobutanol and 2-methyl-1-butanol production, except the isoleucine precursor α-keto-β-methylvalerate (α-KMV) is synthesized by Ilv2p from one pyruvate and one α-ketobutyrate produced from threonine deamination catalyzed by threonine deaminase (ILV1); from there, the downstream Ehrlich degradation pathway for both branched-chain alcohols is identical. Genes overexpressed in our strains are shown in blue, while genes deleted are shown in red. ALD6: cytosolic aldehyde dehydrogenase, BAT1: mitochondrial branched-chain amino acid aminotransferase, BAT2: cytosolic branched-chain amino acid aminotransferase, PDCs: pyruvate decarboxylases, PHO13: alkaline phosphatase, α-KIV: α-ketoisovalerate, IBAL: isobutyraldehyde, IBU: Isobutyrate, α-KMV: α-keto-β-methylvalerate, 2MBAL: 2-methyl-1-butyraldehyde, 2MBU: 2-methyl-1-butyrate
